MNXR177162: RXN-8299.c

Reaction: (2S)-1-O-(7Z,10Z)-hexadecadienoyl-2-O-linoleoyl-3-O-beta-D-galactopyranosyl-sn-glycerol (MNXM6594) = 1-18:3-2-16:2-monogalactosyldiacylglycerol (MNXM7981)
Not balanced or not checked.
EC numbers: 1.14.99.-

The same reaction in each source database:
- ModelSEED rxn24771 (RXN-8299.c): 1-(9Z,12Z-octadecadienoyl)-2-(7Z,10Z-hexadecadienoyl)-3-O-beta-D-galactosyl-sn-glycerol = 2 H+ + 1-(9Z,12Z,15Z-octadecatrienoyl)-2-(7Z,10Z-hexadecadienoyl)-3-O-beta-D-galactosyl-sn-glycerol
- ModelSEED rxn24772 (RXN-8299.d): 1-(9Z,12Z-octadecadienoyl)-2-(7Z,10Z-hexadecadienoyl)-3-O-beta-D-galactosyl-sn-glycerol = 2 H+ + 1-(9Z,12Z,15Z-octadecatrienoyl)-2-(7Z,10Z-hexadecadienoyl)-3-O-beta-D-galactosyl-sn-glycerol
- ModelSEED rxn33283 (RXN-8299; rxn1333_r): 1-(9Z,12Z-octadecadienoyl)-2-(7Z,10Z-hexadecadienoyl)-3-O-beta-D-galactosyl-sn-glycerol = 2 H+ + 1-(9Z,12Z,15Z-octadecatrienoyl)-2-(7Z,10Z-hexadecadienoyl)-3-O-beta-D-galactosyl-sn-glycerol
